Foxk1 (MGI:MGI:1347488)
GO-CAM causal activity model. Organism: Mus musculus.

Annotated activities:
- Foxk1 has DNA binding [direct assay: PMID 9271401]
- Foxk1 acts causally upstream of or within regulation of transcription by RNA polymerase II [direct assay: PMID 9271401]